VPS26B (vacuolar protein sorting 26 homolog B (S. pombe))
Signalling relations curated in SPIKE. Organism: Homo sapiens.

Upstream: ATM regulates (effect not stated) VPS26B by phosphorylation [Matsuoka 2007, PMID 17525332]